Pathway: AMP biosynthesis via salvage pathway
Organism: Buchnera aphidicola subsp. Acyrthosiphon pisum (strain APS) (Acyrthosiphon pisum symbiotic bacterium)

Class: Purine metabolism

Sub-pathway: AMP from ADP
Step 1 of 1: Adenylate kinase, gene adk (BU484), UniProt P57556, EC 2.7.4.3
  AMP + ATP = 2 ADP [RHEA:12973]
  Location: Cytoplasm
  Evidence for the pathway: by sequence model
